Pathway figure: Proposed role of RAS mutations in MPD and AML
Paper: Somatic activation of oncogenic Kras in hematopoietic cells initiates a rapidly fatal myeloproliferative disorder. Benjamin S. Braun, et al. Proc Natl Acad Sci U S A. 2004 Jan 13;101(2):597-602. PMC327193, F5
Text mining of the figure suggests these Homo sapiens genes: KRAS, TF, HRAS, MVD, NRAS

Caption: Proposed role of RAS mutations in MPD and AML. Our results and other human and murine data support the idea that initiating events that result in hyperactive Ras induce MPD (upper pathway). Transcription factor (TF) fusions are detected in some cases of CML at the time of evolution to blast crisis. Other acquired mutations are likely to exist as well. By contrast, leukemia-associated TF fusions may initiate AML by perturbing cell fates but appear to require a cooperating mutation that drives proliferation to cause overt disease. Here, oncogenic RAS (or activated FLT3) represent secondary mutations that contribute to leukemogenesis (lower pathway). The ability of oncogenic RAS to either initiate disease or cooperate with preexisting genetic lesions is likely to account for the finding of RAS mutations in myeloid malignancies with distinct phenotypes.
